# S-adenosyl-L-methionine:arsenite As-methyltransferase
KEGG reaction R05755

Equation:
S-Adenosyl-L-methionine + Arsenite <=> S-Adenosyl-L-homocysteine + Methylarsonate

Enzymes:
* arsenite methyltransferase (EC 2.1.1.137)

Cross-references:
* RHEA: 15296
